N-Acyl-D-glucosamine
KEGG compound C03000

Properties:
  Formula: C7H12NO6R

Reactions:
  N-Acyl-D-glucosamine <=> N-Acyl-D-mannosamine (R02652, EC 5.1.3.8)

Classification:
  Lipids > SL  Saccharolipids > SL01 Acylaminosugars > SL0101 Monoacylaminosugars

Comment:
  Generic compound in reaction hierarchy

Cross-references:
  PubChem: 5909
  ChEBI: 63120
